Enzyme class EC 1.4.2.-: Oxidoreductases > Acting on the CH-NH2 group of donors > With a cytochrome as acceptor

Members:

- EC 1.4.2.1: glycine dehydrogenase (cytochrome). 2 Fe(III)-[cytochrome c] + glycine + H2O = 2 Fe(II)-[cytochrome c] + glyoxylate + NH4(+) + 2 H(+)
- EC 1.4.2.2: nicotine dehydrogenase. (S)-nicotine + 2 Fe(III)-[cytochrome c] = N-methylmyosmine + 2 Fe(II)-[cytochrome c] + 2 H(+)
- EC 1.4.2.3: pseudooxynicotine oxidase. pseudooxynicotine + 2 Fe(III)-[cytochrome c] + H2O = 4-oxo-4-(pyridin-3-yl)butanal + methylamine + 2 Fe(II)-[cytochrome c] + 2 H(+)
